MNXR175195: xenobiotic-transporting ATPase

Reaction: H(+) (MNXM1) [side 1] + ADP (MNXM40333) [side 1] + tuberactinomycin O (MNXM741000) [side 2] + phosphate (MNXM9) [side 1] = ATP (MNXM3) [side 1] + tuberactinomycin O (MNXM741000) [side 1] + H2O (WATER) [side 1]
Mass and charge balanced. Transport between compartments.
Compounds:
- H(+) (MNXM1; mnx:PROTON), H, charge 1, SMILES [H+]
- ADP (MNXM40333; chebi:456216), C10H12N5O10P2, charge -3, SMILES NC1=NC=NC2=C1N=CN2[C@@H]1O[C@H](COP(=O)([O-])OP(=O)([O-])[O-])[C@@H](O)[C@H]1O
- tuberactinomycin O (MNXM741000; metacycM:TUBERACTINOMYCIN-O), C25H46N13O9, charge 3, SMILES NC(=O)N/C=C1\NC(=O)[C@H](CO)NC(=O)[C@H](CO)NC(=O)[C@@H](NC(=O)C[C@@H]([NH3+])CCC[NH3+])CNC(=O)[C@H]([C@H]2CCNC(=[NH2+])N2)NC1=O
- phosphate (MNXM9; chebi:43474), HO4P, charge -2, SMILES [H]OP(=O)([O-])[O-]
- ATP (MNXM3; chebi:30616), C10H12N5O13P3, charge -4, SMILES NC1=NC=NC2=C1N=CN2[C@@H]1O[C@H](COP(=O)([O-])OP(=O)([O-])OP(=O)([O-])[O-])[C@@H](O)[C@H]1O
- H2O (WATER; mnx:WATER), H2O, charge 0, SMILES [H]O[H]
EC numbers: 3.6.3.44 (Transferred entry: 7.6.2.2)

The same reaction in each source database:
- ModelSEED rxn18893 (xenobiotic-transporting ATPase; 3.6.3.44-RXN.ce.metaexp.TUBERACTINOMYCIN-O_TUBERACTINOMYCIN-O; ATP phosphohydrolase (steroid-exporting); ATP phosphohydrolase (xenobiotic-exporting); MDR protein; P-glycoprotein; PDR protein; multidrug-resistance protein; pleiotropic-drug-resistance protein; steroid-transporting ATPase): H2O [inside] + ATP [inside] + (R)-6-[L-2-(2-amino-1,4,5,6-tetrahydro-4-pyrimidinyl)glycine]viomycin [inside] = ADP [inside] + Phosphate [inside] + H+ [inside] + (R)-6-[L-2-(2-amino-1,4,5,6-tetrahydro-4-pyrimidinyl)glycine]viomycin [outside]
